Reactions recorded in ECMDB (Escherichia coli K-12 MG1655)

Adenosine triphosphate + Riboflavin <=> ADP + Flavin Mononucleotide + Hydrogen ion (R00549; PMID 22102590, 21988831)
Nitrite + 6 ferrocytochrome c + 7 Hydrogen ion + 6 Ferrocytochrome c <=> Ammonia + 6 ferricytochrome c + 2 Water + 6 Ferricytochrome c (PW_R002428)
Hydroxylamine + cytochrome c nitrite reductase <=> Ammonia + Water + cytochrome c nitrite reductase (PW_R002429)
Carbon dioxide + Water => Hydrogen carbonate (PW_R002430)
Hydrogen carbonate + Cyanate + Hydrogen ion => Carbamic acid (PW_R002431)
Carbon dioxide + Water => Carbamic acid (PW_R002432)
Ammonia + L-Glutamic acid + Adenosine triphosphate + Oxoglutaric acid + L-Glutamate <=> Phosphate + L-Glutamine + Adenosine diphosphate + ADP (PW_R002433)
L-Glutamic acid + Adenosine triphosphate + Ammonium + L-Glutamate => L-Glutamine + Hydrogen ion + Adenosine diphosphate + Phosphate + ADP (PW_R002665)
Hydrogen ion + NADPH + Ammonia <=> Water + NADP + L-Glutamic acid + L-Glutamate (PW_R002434)
Oxoglutaric acid + NADPH + Ammonium + Hydrogen ion => L-Glutamic acid + Water + NADP + L-Glutamate (PW_R002666)
2 L-Glutamic acid + NADP + 2 L-Glutamate => L-Glutamine + NADPH + Hydrogen ion + Oxoglutaric acid (PW_R002435)
dGTP + Water => 2'-Deoxyguanosine 5'-monophosphate + Hydrogen ion + Pyrophosphate (R01855; PMID 21988831)
Adenosine triphosphate + Flavin Mononucleotide + Hydrogen ion => FAD + Pyrophosphate (R00161; PMID 22102590, 21988831)
L-Glutamine + Oxoglutaric acid + NADPH + Hydrogen ion => 2 L-Glutamic acid + NADP + 2 L-Glutamate (PW_R002669)
Water + Benzoyl phosphate => Benzoic acid + Phosphate (PW_R002436)
Crotonoyl-CoA + Water => (3S)-3-hydroxyacyl-CoA + (3S)-3-Hydroxyacyl-CoA (PW_R002437)
(2E)-5-Methylhexa-2,4-dienoyl-CoA + Water => 3-Hydroxy-5-methylhex-4-enoyl-CoA (PW_R002505)
Water + 5-Carboxy-2-pentenoyl-CoA => (3S)-3-Hydroxyadipyl-CoA (PW_R002510)
a trans-2-enoyl-CoA => Water + (3S)-3-hydroxyacyl-CoA (PW_R002907)
(3S)-3-hydroxyacyl-CoA + NAD => NADH + Hydrogen ion + a 3-oxoacyl-CoA (PW_R002908)
Crotonoyl-CoA => Water + 3-Hydroxybutyryl-CoA (PW_R003768)
3-Hydroxybutyryl-CoA + NAD => NADH + Hydrogen ion + Acetoacetyl-CoA (PW_R003769)
(2E)-Decenoyl-CoA => Water + (S)-Hydroxydecanoyl-CoA (PW_R003773)
Adenosine triphosphate + L-Isoleucine + tRNA(Ile) <=> Adenosine monophosphate + L-Isoleucyl-tRNA(Ile) + Pyrophosphate (R03656; PMID 21988831)
(S)-Hydroxydecanoyl-CoA + NAD => NADH + Hydrogen ion + 3-Oxodecanoyl-CoA (PW_R003774)
trans-2-Hexenoyl-CoA => (S)-Hydroxyhexanoyl-CoA + Water (PW_R003778)
(S)-Hydroxyhexanoyl-CoA + NAD => NADH + Hydrogen ion + 3-Oxohexanoyl-CoA (PW_R003779)
(2E)-Dodecenoyl-CoA => Water + (S)-3-Hydroxydodecanoyl-CoA (PW_R003783)
(S)-3-Hydroxydodecanoyl-CoA + NAD => NADH + Hydrogen ion + 3-Oxododecanoyl-CoA (PW_R003784)
(2E)-Tetradecenoyl-CoA => Water + (S)-3-Hydroxytetradecanoyl-CoA (PW_R003788)
(S)-3-Hydroxytetradecanoyl-CoA + NAD => NADH + Hydrogen ion + 3-Oxotetradecanoyl-CoA (PW_R003789)
(2E)-Octenoyl-CoA => Water + (S)-Hydroxyoctanoyl-CoA (PW_R003793)
(2E)-Hexadecenoyl-CoA => Water + (S)-3-Hydroxyhexadecanoyl-CoA (PW_R003798)
Hydrogen ion + 1-Hydroxy-2-methyl-2-butenyl 4-diphosphate + NADH => Water + Isopentenyl pyrophosphate + NAD (R08209; PMID 21988831)
(S)-3-Hydroxyhexadecanoyl-CoA + NAD => NADH + Hydrogen ion + 3-Oxohexadecanoyl-CoA (PW_R003799)
trans-Octadec-2-enoyl-CoA + Trans-Octadec-2-enoyl-CoA => (S)-3-Hydroxyoctadecanoyl-CoA + Water (PW_R003803)
(S)-3-Hydroxyoctadecanoyl-CoA + NAD => NADH + Hydrogen ion + 3-Oxooctadecanoyl-CoA (PW_R003804)
Acetyl-CoA + 3-Hydroxy-5-oxohexanoate => Acetic acid + 3-Hydroxy-5-oxohexanoyl-CoA (PW_R002438)
Water + 4-nitrophenylphosphate => Phosphate + 4-Nitrophenol (PW_R002439)
Hydrogen ion + 1-Hydroxy-2-methyl-2-butenyl 4-diphosphate + NADH => Dimethylallylpyrophosphate + Water + NAD (R08210; PMID 21988831)
phosphatidylcholine(1+) => alpha-Linolenic acid + Alpha-Linolenic acid (PW_R002445)
a 3-oxoacyl-CoA  + Coenzyme A => Acetyl-CoA + a 2,3,4-saturated fatty acyl CoA (PW_R002909)
Acetoacetyl-CoA + Coenzyme A => Acetyl-CoA + Succinyl-CoA (PW_R003770)
3-Oxodecanoyl-CoA + Coenzyme A => Acetyl-CoA + Lauroyl-CoA (PW_R003775)
3-Oxohexanoyl-CoA + Coenzyme A => Acetyl-CoA + Octanoyl-CoA (PW_R003780)
3-Oxododecanoyl-CoA + Coenzyme A => Acetyl-CoA + Tetradecanoyl-CoA (PW_R003785)
3-Oxotetradecanoyl-CoA + Coenzyme A => Acetyl-CoA + Palmityl-CoA (PW_R003790)
3-Oxooctanoyl-CoA + Coenzyme A => Acetyl-CoA + Decanoyl-CoA (n-C10:0CoA) + Decanoyl-CoA (N-C10:0CoA) (PW_R003795)
3-Oxohexadecanoyl-CoA + Coenzyme A => Acetyl-CoA + Stearoyl-CoA (PW_R003800)
3-Oxooctadecanoyl-CoA + Coenzyme A => Acetyl-CoA + Stearoyl-CoA (PW_R003805)
Water + isochorismate + Isochorismate => Pyruvic acid + 2,3-dihydroxy-2,3-dihydrobenzoate (PW_R002453)
2,3-dihydroxy-2,3-dihydrobenzoate + NAD => 2,3-Dihydroxybenzoic acid + NADH + Hydrogen ion (PW_R002454)
2,3-dihydroxy-2,3-dihydrobenzoate + NAD => 2-Pyrocatechuic acid + NADH + Hydrogen ion (PW_R002423)
a malonyl-[acp] + a malonyl-[acp] methyl ester => Carbon dioxide + [ACP] + 3-Ketoglutaryl-[acp] methyl ester (PW_R002456)
a malonyl-[acp] + Glutaryl-[acp] methyl ester => a holo-[acyl-carrier protein] + Carbon dioxide + 3-Ketopimeloyl-[acp] methyl ester (PW_R002461)
a malonyl-[acp] + a malonyl-[acp] methyl ester + Hydrogen ion => Carbon dioxide + a holo-[acyl-carrier protein] + 3-Ketoglutaryl-[acp] methyl ester (PW_R002457)
3-Ketoglutaryl-[acp] methyl ester + NADPH + Hydrogen ion => NADP + a 3R-hydroxyglutaryl-[acp] methyl ester (PW_R002458)
3-Ketopimeloyl-[acp] methyl ester + NADPH + Hydrogen ion => NADP + 3-Hydroxypimeloyl-[acp] methyl ester (PW_R002462)
3-oxo-cis-Δ5-dodecenoyl-[acp]  + Hydrogen ion + NADPH => 3R-hydroxy cis Δ9-hexadecenoyl-[acp] + NADP (PW_R002763)
a 3-oxo-cis-Δ7-tetradecenoyl-[acp]  + Hydrogen ion + NADPH => a 3R-hydroxy cis Δ7-tetradecenoyl-[acp] + NADP (PW_R002767)